Signaling pathways initiated by TLR-2 and TLR-4 activation
Pulmonary epithelium, cigarette smoke, and chronic obstructive pulmonary disease. Andrew J Thorley, et al. Int J Chron Obstruct Pulmon Dis. 2007 Dec;2(4):409-428. PMC2699967, F2

Signaling pathways initiated by TLR-2 and TLR-4 activation. Upon ligation of the TLR-4 receptor complex by exogenous (eg, LPS) or endogenous (eg, hyaluronic acid and β-defensin 2) ligands, MyD88-dependent and MyD88-independent signaling pathways are initiated leading to activation of the transcription factors NF-κB and IRF3. TLR-2 heterodimerises with either TLR-1 or -6 in order to recognise distinct groups of exogenous ligands and signal through a MyD88-dependent pathway. TLR-1/2 recognizes triacyalted (TriAc) lipoproteins and lipoarabinomannan whereas TLR-2/6 recognizes diacylated (DiAc) lipoproteins, lipoteichoic acid and zymosan. TLR-2 may also initiate responses to endogenous products released by necrotic cells.

Automatic matches of the figure's words to Homo sapiens gene names (unchecked): CD14, TLR2, TLR6, TBK1, TRAF6, MAL, MYD88, IRAK1
Automatic matches of the figure's words to Mus musculus gene names (unchecked): Cd14, Tlr2, Tlr6, Tlr1, Tbk1, Traf6, Mal, Myd88
